Organism: Geobacillus kaustophilus (strain HTA426)

Sub-pathway: (S)-dihydroorotate from bicarbonate
Step 2 of 3: Aspartate carbamoyltransferase catalytic subunit, gene pyrB (GK1149), UniProt Q5L0U6, EC 2.1.3.2
  carbamoyl phosphate + L-aspartate = N-carbamoyl-L-aspartate + phosphate + H(+) [RHEA:20013]
  Function: Catalyzes the condensation of carbamoyl phosphate and aspartate to form carbamoyl aspartate and inorganic phosphate, the committed step in the de novo pyrimidine nucleotide biosynthesis pathway.
  Evidence for the pathway: by sequence model
Step 3 of 3: Dihydroorotase, gene pyrC (GK1150), UniProt Q5L0U5, EC 3.5.2.3
  (S)-dihydroorotate + H2O = N-carbamoyl-L-aspartate + H(+) [RHEA:24296]
  Cofactors: Zn(2+)
  Evidence for the pathway: by sequence model

Sub-pathway: orotate from (S)-dihydroorotate (NAD(+) route)
Step 1 of 1: Dihydroorotate dehydrogenase B (NAD(+)), catalytic subunit, gene pyrD (GK1154), UniProt Q5L0U1, EC 1.3.1.14
  (S)-dihydroorotate + NAD(+) = orotate + NADH + H(+) [RHEA:13513]
  Cofactors: FMN
  Location: Cytoplasm
  Function: Catalyzes the conversion of dihydroorotate to orotate with NAD(+) as electron acceptor.
Step 1 of 1: Dihydroorotate dehydrogenase B (NAD(+)), electron transfer subunit, gene pyrK (GK1153), UniProt Q5L0U2
  Cofactors: [2Fe-2S] cluster, FAD
  Function: Responsible for channeling the electrons from the oxidation of dihydroorotate from the FMN redox center in the PyrD type B subunit to the ultimate electron acceptor NAD(+).
  Evidence for the pathway: by sequence model

Sub-pathway: UMP from orotate
Step 2 of 2: Orotidine 5'-phosphate decarboxylase, gene pyrF (GK1155), UniProt Q5L0U0, EC 4.1.1.23
  orotidine 5'-phosphate + H(+) = UMP + CO2 [RHEA:11596]
  Function: Catalyzes the decarboxylation of orotidine 5'-monophosphate (OMP) to uridine 5'-monophosphate (UMP).
  Evidence for the pathway: by sequence model

Pathway: UMP biosynthesis via de novo pathway (pyrimidine metabolism) in Geobacillus kaustophilus (strain HTA426).
